Lc4Cer (cpd02989) in ModelSEED biochemistry

formula C45H79N2O23R, charge 0, mass 1032.0; SMILES *C(=O)N[C@@H](CO[C@@H]1O[C@H](CO)[C@@H](O[C@@H]2O[C@H](CO)[C@H](O)[C@H](O[C@@H]3O[C@H](CO)[C@@H](O)[C@H](O[C@@H]4O[C@H](CO)[C@H](O)[C@H](O)[C@H]4O)[C@H]3NC(C)=O)[C@H]2O)[C@H](O)[C@H]1O)[C@H](O)/C=C/CCCCCCCCCCCCC

Synonyms: 1,3-beta-D-Galactosyl-N-acetyl-D-glucosaminyl-1,3-beta-D-galactosyl- 1,4-D-glucosylceramide; 1,3-beta-D-Galactosyl-N-acetyl-D-glucosaminyl-1,3-beta-D-galactosyl-1,4-D-glucosylceramide; 1,3-beta-D-galactosyl-N-acetyl-D-glucosaminyl-1,3-beta-D-galactosyl-1,4-D-glucosylceramide; 13-BETA-D-GALACTOSYL-N-ACETYL-D-GLU; Ceramidetetrahexoside; Ceramidetetrasaccharide; LA1; Lacto-N-neotetraosylceramide

KEGG C04910, G00037, G00050; MetaCyc 13-BETA-D-GALACTOSYL-N-ACETYL-D-GLU; ChEBI 17292; BiGG galacglcgalgluside_hs

Formed in:
- UDP-galactose + Ceramidetrihexoside <=> UDP + H+ + Lc4Cer (rxn03162, EC 2.4.1.86)
- UDP-galactose + Lc3Cer <=> UDP + Lc4Cer (rxn39570)
- Ceramidetrihexoside + UDP-D-galactopyranose <=> UDP + H+ + Lc4Cer (rxn48357)
Consumed in:
- UDP-galactose + Lc4Cer <=> UDP + Ceramidepentasaccharide (rxn06754)
- UDP-N-acetyl-D-galactosamine + Lc4Cer <=> UDP + Ceramidepentasaccharide (rxn06755)
- GDP-L-fucose + Lc4Cer <=> GDP + H+ + Fuc-alpha1->2Gal-beta1->3GlcNAc-beta1->3Gal-beta1->4Glc-beta1-1'Cer (rxn06756)
- GDP-L-fucose + Lc4Cer <=> GDP + IV2Fuc-nLc4Cer (rxn31293, EC 2.4.1.69)
- GDP-L-fucose + Lc4Cer <=> GDP + IV2Fuc-Lc4Cer (rxn31301, EC 2.4.1.69)
- UDP-N-acetylglucosamine + Lc4Cer <=> UDP + nLc5Cer (rxn39569)
- UDP-galactose + Lc4Cer <=> UDP + nLc5Cer (rxn39571)
- UDP-N-acetylglucosamine + Lc4Cer <=> UDP + (Gal)2(Glc)1(GlcNAc)2(Cer)1 (rxn39586)
- GDP-L-fucose + Lc4Cer <=> GDP + III3Fuc-nLc4Cer (rxn39589)
- CMP-N-acetylneuraminate + Lc4Cer <=> CMP + Sialyl-3-paragloboside (rxn39590)
- CMP-N-acetylneuraminate + Lc4Cer <=> CMP + 3'-isoLM1 (rxn39623)
- GDP-L-fucose + Lc4Cer <=> GDP + Fuc-Lc4Cer (rxn39624)
- UDP-galactose + Lc4Cer <=> UDP + (Gal)3(Glc)1(GlcNAc)1(Cer)1 (rxn39632)
- CMP-N-acetylneuraminate + Lc4Cer <=> CMP + Sialyl-6-paragloboside (rxn39655)
- CMP-N-acetylneuraminate + Lc4Cer <=> CMP + H+ + sLc4Cer (rxn40733, EC 2.4.99.9)
- Lc4Cer + GDP-beta-L-fucose <=> GDP + H+ + III2-a-Fucosyllactotetraosylceramides (rxn40931, EC 2.4.1.69)
- Lc4Cer + GDP-beta-L-fucose <=> GDP + H+ + Fuc-alpha1->2Gal-beta1->3GlcNAc-beta1->3Gal-beta1->4Glc-beta1-1'Cer (rxn50057)
- Lc4Cer + GDP-beta-L-fucose <=> GDP + H+ + III(4)-a-Fuc-Lc4Cer(d18:1(4E)) (rxn52599)